MNXR149067: octanoyl-[acp]:NADP+ trans-2-oxidoreductase

Reaction: NADP(+) + octanoyl-[acyl-carrier protein] = trans-Oct-2-enoyl-[acp] + NADPH
Not balanced or not checked.
Compounds:
- NADP(+) (MNXM5; chebi:58349), C21H25N7O17P3, charge -3, SMILES NC(=O)C1=CC=C[N+]([C@@H]2O[C@H](COP(=O)([O-])OP(=O)([O-])OC[C@H]3O[C@@H](N4C=NC5=C4N=CN=C5N)[C@H](OP(=O)([O-])[O-])[C@@H]3O)[C@@H](O)[C@H]2O)=C1
- octanoyl-[acyl-carrier protein] (MNXM728538; chebi:7725), C8H15OS*, charge 0, SMILES [*]SC(=O)CCCCCCC
- trans-Oct-2-enoyl-[acp] (MNXM728590; keggC:C05751), C8H13OS*, charge 0, SMILES [*]SC(=O)/C=C/CCCCC
- NADPH (MNXM738702; chebi:57783), C21H26N7O17P3, charge -4, SMILES NC(=O)C1=CN([C@@H]2O[C@H](COP(=O)([O-])OP(=O)([O-])OC[C@H]3O[C@@H](N4C=NC5=C4N=CN=C5N)[C@H](OP(=O)([O-])[O-])[C@@H]3O)[C@@H](O)[C@H]2O)C=CC1
EC numbers: 1.3.1.-; 1.3.1.10 (enoyl-[acyl-carrier-protein] reductase (NADPH, Si-specific)); 1.3.1.104 (enoyl-[acyl-carrier-protein] reductase); 1.3.1.39 (enoyl-[acyl-carrier-protein] reductase (NADPH, Re-specific))

The same reaction in each source database:
- KEGG R04959 (octanoyl-[acp]:NADP+ trans-2-oxidoreductase): Octanoyl-[acp] + NADP+ <=> trans-Oct-2-enoyl-[acp] + NADPH + H+
